DAB2IP
Type: protein
Organism: Homo sapiens
Identifier: Q5VWQ8
Protein name: Disabled homolog 2-interacting protein

Curated causal relations that act on it:
1. DAB2 (Disabled homolog 2) up-regulates the activity of DAB2IP by binding.
  Evidence (PMID 27858941; Homo sapiens): In prostate cancer cells, DAB2IP was shown to be recruited by the adaptor protein DAB2/DOC2 to promote Ras inactivation and inhibition of MAPK signaling upon receptor stimulation.
2. RIPK1 (Receptor-interacting serine/threonine-protein kinase 1) up-regulates the activity of DAB2IP by phosphorylation at Ser728 (PSPARSSsYSEANEP).
  Evidence (PMID 27858941; Homo sapiens): Upon TNF stimulation, RIP1 phosphorylates DAB2IP on Serine 604, inducing a conformational switch that allows formation of the complex.
  Evidence (PMID 17389591; Bos taurus): We further show that RIP1 (the Ser/Thr protein kinase receptor-interacting protein) associates with the GAP domain of AIP1 and mediates TNF-induced AIP1 phosphorylation at Ser-604 and JNK/p38 activation as demonstrated by both overexpression and small interfering RNA knockdown of RIP1 in EC.
3. AKT1 (RAC-alpha serine/threonine-protein kinase) down-regulates the activity of DAB2IP by phosphorylation at Ser971 (STRLRQQsSSSKGDS).
  Evidence (PMID 27858941; Homo sapiens): DAB2IP can be phosphorylated by RIP1 on Ser 604 within the PER domain, and by AKT1 on Ser 847 within the proline-rich domain. Although RIP1-mediated phosphorylation is stimulatory,40 a recent study reported that AKT-mediated phosphorylation inhibits DAB2IP functions
4. FBXW7 (F-box/WD repeat-containing protein 7) destabilizes DAB2IP by ubiquitination.
  Evidence (PMID 27858941; Homo sapiens): DAB2IP protein levels can be negatively regulated by the activity of the E3-ubiquitin ligases Fbw7, Skp2, and Smurf1
5. SKP2 (S-phase kinase-associated protein 2) destabilizes DAB2IP by ubiquitination.
  Evidence (PMID 27858941; Homo sapiens): DAB2IP protein levels can be negatively regulated by the activity of the E3-ubiquitin ligases Fbw7, Skp2, and Smurf1
6. SMURF1 (E3 ubiquitin-protein ligase SMURF1) destabilizes DAB2IP by ubiquitination.
  Evidence (PMID 27858941; Homo sapiens): DAB2IP protein levels can be negatively regulated by the activity of the E3-ubiquitin ligases Fbw7, Skp2, and Smurf1